Pathway figure: The proposed mechanism of PNR-induced, IL-13RA2-mediated breast cancer cell migration and metastasis
Paper: IL-13Rα2 mediates PNR-induced migration and metastasis in ERα-negative breast cancer. Z Zhao, et al. Oncogene. ;34(12):1596-1607. PMC4321963, F9
Candidate Homo sapiens genes, from OCR of the figure and alias matching: IL13, IL13RA2, MAPK3, MAPK1, TAAR5, NR2E3

Caption: The proposed mechanism of PNR-induced, IL-13Rα2-mediated breast cancer cell migration and metastasis. PNR directly binds to the promoter region of IL-13Rα2 to activate its transcription. The increase of IL-13Rα2 protein level in conjunction with IL-13 treatment activate downstream mitogen-activated protein kinase (MAPK)-ERK pathway, which leads to breast cancer cell migration and metastasis.
